Serine/threonine-protein kinase N1 (gene PKN1, UniProt Q16512, HMDBP01531, locus 19p13.12); also called PAK-1, Protease-activated kinase 1, Protein kinase C-like 1, Protein kinase C-like PKN, Protein kinase PKN-alpha, Protein-kinase C-related kinase 1, Serine-threonine protein kinase N

Organism: Homo sapiens
Type: enzyme
EC: 2.7.11.13
Location: Cell membrane; Nucleus; Cytoplasm; Peripheral membrane protein; Endosome
General function: Involved in androgen receptor binding
Specific function: PKC-related serine/threonine-protein kinase involved in various processes such as regulation of the intermediate filaments of the actin cytoskeleton and transcription regulation. Regulates the cytoskeletal network by phosphorylating proteins such as VIM and neurofilament proteins NEFH, NEFL and NEFM, leading to inhibit their polymerization. Phosphorylates 'Ser-575', 'Ser-637' and 'Ser-669' of MAPT/Tau, lowering its ability to bind to microtubules, resulting in disruption of tubulin assembly. Acts as a key coactivator of androgen receptor (ANDR)-dependent transcription, by being recruited to ANDR target genes and specifically mediating phosphorylation of 'Thr-11' of histone H3 (H3T11ph), a specific tag for epigenetic transcriptional activation that promotes demethylation of histone H3 'Lys-9' (H3K9me) by KDM4C/JMJD2C. Phosphorylates HDAC5, HDAC7 and HDAC9, leading to impair their import in the nucleus. Phosphorylates 'Thr-38' of PPP1R14A, 'Ser-159', 'Ser-163' and 'Ser-170' of MARCKS, and GFAP. Able to phosphorylate RPS6 in vitro
Domains: Pkinase (PF00069), Pkinase_C (PF00433), HR1 (PF02185)

Associated metabolites:
Adenosine triphosphate; ADP

Gene Ontology:
Component: intracellular; cell part
Function: adenyl ribonucleotide binding; catalytic activity; protein kinase activity; protein serine/threonine kinase activity; binding; transferase activity; transferase activity, transferring phosphorus-containing groups; kinase activity; nucleoside binding; purine nucleoside binding; atp binding; adenyl nucleotide binding
Process: metabolic process; biological regulation; regulation of biological process; cellular metabolic process; regulation of cellular process; protein amino acid phosphorylation; signal transduction; phosphorylation; phosphate metabolic process; phosphorus metabolic process

References:
PMID 14702039, PMID 15489334, PMID 19608861, PMID 18669648, PMID 19690332, PMID 18691976, PMID 15302935, PMID 17081983, PMID 19413330, PMID 16964243, PMID 18220336, PMID 15057824, PMID 17344846, PMID 17192257, PMID 7988719, PMID 7851406, PMID 20228790, PMID 8135837, PMID 8557118, PMID 8621664, PMID 8571126, PMID 9175763, PMID 9478917, PMID 9751706, PMID 11104762, PMID 12514133, PMID 16611232, PMID 18066052, PMID 20188095, PMID 10619026, PMID 10388627, PMID 14514689, PMID 18006505